Reaction: H2O + Pyridine-2-azo-4-dimethylaniline cephalosporin <-> Substituted beta-amino acid (SABIO-RK)

Bacillus licheniformis: beta-lactamase (EC 3.5.2.6).
  Pyridine-2-azo-4-dimethylaniline cephalosporin + H2O => Substituted beta-amino acid; rate law Michaelis-Menten; recombinant; pH 7, 30 °C; concentration(KCl) 0.15 M, Km(Pyridine-2-azo-4-dimethylaniline cephalosporin) 0.00014 M, kcat 667 s^-1, kcat/Km(Pyridine-2-azo-4-dimethylaniline cephalosporin) 4.63e+06 M^-1 s^-1
Klebsiella pneumoniae: beta-lactamase (EC 3.5.2.6).
  Pyridine-2-azo-4-dimethylaniline cephalosporin + H2O => Substituted beta-amino acid; rate law Michaelis-Menten; recombinant; pH 7.4, 25 °C; concentration(unknown compound) 1.2e-09 M, kcat/Km(Pyridine-2-azo-4-dimethylaniline cephalosporin) 6e+05 M^-1 s^-1, Km(Pyridine-2-azo-4-dimethylaniline cephalosporin) 7.5e-05 M, kcat 50 s^-1